EC 3.4.21.1: chymotrypsin (BRENDA) (part 2 of 11)
Reaction: Preferential cleavage: Tyr-/-, Trp-/-, Phe-/-, Leu-/-

Protein (continued):
- P00766; Bos taurus [Ghani 2001, Moulin 2007, Banerjee 2008a, Rezaei-Ghaleh 2009, Venkatesu 2009, Dutta 2009, Lazar 2011, Cummings 2014, Verma 2015, Cunha 2014, Verma 2013, Paulus 2014, Valiullina 2014, Verma 2011, Moyano 2013, Perveen 2014, Rather 2012, Plyushchenko 2018, Marasini 2017, Schuabb 2016, Yoshimoto 2016, Vorobev 2016, Asgharzadeh 2019, Wang 2019, Farhadian 2017]
- P00766; further papers [Patra 2017, Mazur-Marzec 2018, Komissarov 2017, Bahamondes 2017, De Matteis 2016]
- P00766 (alpha chymotrypsin A); Bos taurus [Esteves 2007]
- Q1M0X9; Periplaneta americana [Lopes 2009a]
- Q7SIG2 (fire ant); Solenopsis invicta [Botos 2000]
- Q86M89; Spodoptera frugiperda [Lopes 2009a]

Reaction and mechanism:
- Preferential cleavage: Tyr-/-, Trp-/-, Phe-/-, Leu-/- (specific cleavage of the Phe18-Asp19 peptide bond in the trypsinogen activation peptide and removal of the N-terminal tripeptide); Homo sapiens [Nemoda 2006]

Natural substrates and products:
- bovine chymotrypsinogen + H2O -> ?; Bos taurus [Matrai 2004]
- casein + H2O -> fragments of casein; Bos taurus [Ye 2001, Fernandez 2002, Kolodziej 2002]
- Protein + H2O -> ? (catalyzes the hydrolysis of peptide bonds of protein foods in mammalian gut); Mammalia [Blow 1976]
- Protein + H2O -> ? (enzyme form LCTb plays an important role in establishing the myiasis-causing larvae of Lucilia cuprina on host skin as well as providing nutrients for the rapidly growing larvae); Lucilia cuprina [Casu 1994]
- rat chymotrypsinogen + H2O -> ?; Rattus norvegicus [Matrai 2004]
- Trypsinogen + H2O -> ?; Homo sapiens [Nemoda 2006]

Substrates and products:
- N-alpha-benzoyl-DL-arginine p-nitroanilide synthetic substrate; Bos taurus [Lopes 2009b]
- a variety of experimental methods, including fluorescence emission, dynamic quenching, steady-state fluorescence anisotropy, far-UV circular dichroism, nuclear magnetic resonance spectroscopy, and dynamic light scattering are employed to characterize the conformational states of achymotrypsin that precede formation of amyloid fibrils; Bos taurus [Rezaei-Ghaleh 2009]
- chymotrypsin cleaves a number of detectable membrane proteins of bovine and equine erythrocytes (at least 87000 Da, 71000 Da and 33000 Da fragments); Bos taurus [Okamura 2007]
- chymotrypsin cleaves peptides at the carboxyl side of aromatic rings. Niosomal encapsulation by nonionic surfactant based vesicles protects the antineoplastic agent Paclitaxel from chymotrypsin degradation; Bos taurus [Bayindir 2010]
- chymotrypsin does not reveal activity against gelatin; Bos taurus [Yang 2009]
- does not cleave the Bacillus thuringiensis toxin Cry3A; Diabrotica virgifera [Walters 2008]
- mutant Y50G of the wheat subtilisin/chymotrypsin inhibitor acts as a common substrate for chymotrypsin; Bos taurus [Bruni 2009]
- no activity with benzoyl-Arg-p-nitroanilide; Panulirus interruptus [Bibo-Verdugo 2015]
- primary specificity (kcat/Km) for Phe rather than Tyr and Leu residues. No substrates: short substrates such as N-succinyl-Phe-7-amido-4-methylcoumarin; Musca domestica [Tamaki 2012]
- specific hydrolysis of peptide bonds on the carboxyl side of Tyr, Phe, Trp, His, Leu Thr and Gly; Manduca sexta [Peterson 1995]
- specificity of Chtr1 reactive site is determined by hydrolysis of the oxidized bovine insulin B-chain; Bos taurus [Zelazko 2008]
- the protease exhibits activity toward chymotrypsin and trypsin substrates. Substrate specificity to a variety of 7-amino-4-methylcoumarin-linked peptides in the order of decreasing activity: AAF, AFK, IIW, LY, GGF, AAPV. Little or no activity is detected on FVR, LLVY or GGR. No activity is noted on casein; Thermotoga maritima, Thermotoga maritima DSM 3109 [Hicks 1998]
- 2-[2-(2-[[4-([1-benzyl-2-[(4-nitrophenyl)amino]-2-oxoethyl]amino)-4-oxobutanoyl]amino]ethoxy)ethoxy]ethanaminium + H2O -> ?; Bos taurus [You 2006]
- 2-naphthyl acetate + H2O -> 2-naphthol + acetate; Bos taurus [Patra 2017]
- 4-([1-benzyl-2-[(4-nitrophenyl)amino]-2-oxoethyl]amino)-4-oxobutanoic acid + H2O -> ?; Bos taurus [You 2006]
- 4-[2-(2-[[4-([1-benzyl-2-[(4-nitrophenyl)amino]-2-oxoethyl]amino)-4-oxobutanoyl]amino]ethoxy)ethoxy]butanoate + H2O -> ?; Bos taurus [You 2006]
- 4-nitrophenyl acetate + H2O -> 4-nitrophenol + acetate; Bos taurus [Verma 2013]
- 4-nitrophenyl benzoate + H2O -> 4-nitrophenol + benzoate; Bos taurus [Verma 2011]
- acetyl-L-Leu methyl ester + H2O -> acetyl-L-Leu + methanol; Bos taurus [Al-Ajlan 1997]
- acetyl-L-Trp ethyl ester + H2O -> acetyl-L-Trp + ethanol; Bos taurus [Al-Ajlan 1997]
- acetyl-L-Tyr ethyl ester + H2O -> acetyl-L-Tyr + ethanol; Gallus gallus [Ryan 1965b]
- acetyl-Leu methyl ester + H2O -> acetyl-Leu + methanol; Camelus bactrianus [Al-Ajlan 1997]
- acetyl-Phe ethyl ester + H2O -> acetyl-Phe + ethanol; Camelus bactrianus [Al-Ajlan 1997]
- acetyl-Trp ethyl ester + H2O -> acetyl-Trp + ethanol; Camelus bactrianus [Al-Ajlan 1997]
- acetyl-Tyr ethyl ester + H2O -> acetyl-Tyr + ethanol; Camelus bactrianus [Al-Ajlan 1997]
- Ala-Ala-Phe-7-amido-4-methylcoumarin + H2O -> ?; Bos taurus [Banerjee 2008b]
- Ala-Ala-Phe-7-amido-4-methylcoumarin + H2O -> Ala-Ala-Phe + 7-amino-4-methylcoumarin; Bos taurus [Schuabb 2016, Patra 2017]
- azocasein + H2O -> ?; Daphnia magna [von Elert 2004]
- azocasein + H2O -> fragments of azocasein; Sus scrofa, Bos taurus [Poerio 2003]
- benzoyl-4-guanidinophenyl ester + H2O -> benzoyl + 4-guanidinophenol; Bos taurus [Gunther 2000]
- benzoyl-D-Ala-4-guanidinophenyl ester + H2O -> benzoyl-D-Ala + 4-guanidinophenol (5% of activity with N-benzoyl-L-Ala-4-guanidinophenyl ester); Bos taurus [Gunther 2000]
- benzoyl-D-Leu-4-guanidinophenyl ester + H2O -> benzoyl-D-Leu + 4-guanidinophenol; Bos taurus [Gunther 2000]
- benzoyl-D-Phe-4-guanidinophenyl ester + H2O -> benzoyl-D-Phe + 4-guanidinophenol; Bos taurus [Gunther 2000]
- benzoyl-Gly-4-guanidinophenyl ester + H2O -> benzoyl-Gly + 4-guanidinophenol; Bos taurus [Gunther 2000]
- benzoyl-L-Ala-4-guanidinophenyl ester + H2O -> benzoyl-L-Ala + 4-guanidinophenol; Bos taurus [Gunther 2000]
- benzoyl-L-tyrosine ethyl ester + H2O -> ?; Bos taurus [Castillo-Yanez 2009]
- benzoyl-L-tyrosine ethyl ester + H2O -> benzoyl-L-tyrosine + ethanol; Sardinops caeruleus [Castillo-Yanez 2009]
- benzoyl-Tyr-p-nitroanilide + H2O -> benzoyl-tyrosine + p-nitroaniline; Bos taurus [Smoum 2003]
- benzoyl-tyrosine p-nitroanilide + H2O -> benzoyl-tyrosine + p-nitroaniline; Bos taurus [Fischer 2002]
- benzyloxycarbonyl-L-Ala-L-Ala-L-Leu-4-nitroanilide + H2O -> benzyloxycarbonyl-L-Ala-L-Ala-L-Leu + 4-nitroaniline; Sepia officinalis [Balti 2012]
- beta-lactoglobulin A + H2O -> ? (product: chymotrypsin hydrolyzes beta-lactoglobulin A after Tyr, Trp, Phe, Met, and Leu, peptides corresponding to the cleavage of bonds with Glu, Gln, and Lys at the N-terminal side are also found); Bos taurus [Chicon 2006]
- BH3 interacting domain death agonist + H2O -> ?; Rattus norvegicus [Miao 2008]
- Bovine serum albumin + H2O -> ?; Bos taurus, Panulirus interruptus [Dutta 2009, Bibo-Verdugo 2015]
- Bovine serum albumin + H2O -> ? (product: partial hydrolysis); Penaeus californiensis [Navarrete-del-Toro 2015]
- bovine serum albumine + H2O -> ?; Bos taurus [Thompson 2006]
- calcineurin + H2O -> ? (product: chymotrypsin cleaves calcineurin into a 47-kDa fragment and a 13-kDa fragment, the cleavage activates the phosphatase activity of calcineurin in a Ca2+/CaM-independent manner); Homo sapiens [Chen 2014]
- casein + H2O -> ?; Bos taurus [Rick 1974, Ye 2009, Vorobev 2016]
- casein + H2O -> fragments of casein; Solenopsis invicta [Botos 2000]
- cationic trypsinogen + H2O -> ?; Homo sapiens [Nemoda 2006]
- cheese whey protein + H2O <=> ?; Bos taurus [Tardioli 2005]
- Collagen + H2O -> ?; Panulirus interruptus [Bibo-Verdugo 2015]
- deltamethrin + H2O -> 3-phenoxybenzaldehyde + (1R,3R)-3-(2,2-dibromoethenyl)-2,2-dimethylcyclopropanecarboxylate + cyanide; Bos taurus [Yang 2008]
- Gelatin + H2O -> ? (chymotrypsin A is active in degrading gelatin, while chymotrypsin B does not reveal activity against gelatin); Carassius auratus [Yang 2009]
- hippuryl-L-phenylalanine + H2O -> hippuric acid + L-phenylalanine (1 mM in 25mM Tris-HCl buffer containing 0.5M NaCl); Bos taurus [Tardioli 2005]
- L-Ala-Ala-Phe-7-amido-4-methylcoumarin + H2O -> L-Ala-Ala-Phe + 7-amino-4-methylcoumarin; Bos taurus [Banerjee 2008a]
- L-Tyr ethyl ester + H2O -> L-Tyr + ethanol; Gallus gallus, Bos taurus [Ryan 1965b, Raju 2009]
- m-calpain + H2O -> fragments of m-calpain; Bos taurus [Thompson 2003]
- mCry3A + H2O -> mCry3A fragments (Bacillus thuringiensis toxin; product: chymotrypsin cleaves mCry3A into stable 55000 and 49000 Da fragments, as well as smaller polypeptides having molecular masses of 6000 to 11000 Da); Diabrotica virgifera [Walters 2008]
- milk-acetate mixture + H2O -> ?; Silurus glanis [Ulitina 2005]
- mu-calpain + H2O -> fragments of mu-calpain; Bos taurus [Thompson 2003]
- muscle collagen + H2O -> ? (moderate in vitro activity using muscle collagen as a substrate); Dosidicus gigas [Marquez-Rios 2016]
- N-[1-benzyl-2-[(4-nitrophenyl)amino]-2-oxoethyl]-N'-[2-[2-(2-hydroxyethoxy)ethoxy]ethyl]butanediamide + H2O -> ?; Bos taurus [You 2006]
- N-acetyl-DL-Phe methyl ester + H2O -> N-acetyl-L-Phe + methanol (alpha-chymotrypsin immobilized to mesoporous silica; product: enatiomeric excess greater than 99%); Bos taurus [Fadnavis 2003]
- N-acetyl-DL-Phe-beta-naphthylester + H2O -> N-acetyl-DL-Phe + beta-naphthol; Bos taurus [Yakoby 2004]
- N-acetyl-DL-phenylglycine methyl ester + H2O -> N-acetyl-L-phenylglycine + methanol (alpha-chymotrypsin immobilized to mesoporous silica; product: enatiomeric excess greater than 99%); Bos taurus [Fadnavis 2003]
- N-acetyl-L-leucine methyl ester + H2O -> N-acetyl-L-leucine + methanol (5% of kcat with N-acetyl-L-tyrosine ethyl ester); Bos taurus, Camelus dromedarius [Al-Ajlan 2000]
- N-acetyl-L-Phe methyl ester + H2O -> N-acetyl-L-Phe + methanol (alpha-chymotrypsin immobilized to mesoporous silica); Bos taurus [Fadnavis 2003]
- N-acetyl-L-Phe-Ala-Thr-Pal-5-amido-2-nitrobenzoic acid + H2O -> N-acetyl-L-Phe-Ala-Thr-Pal + 5-amino-2-nitrobenzoic acid; Bos taurus [Wysocka 2008]
- N-acetyl-L-Phe-Ala-Thr-Phe-(p-CN)-5-amido-2-nitrobenzoic acid + H2O -> N-acetyl-L-Phe-Ala-Thr-Phe-(p-CN) + 5-amino-2-nitrobenzoic acid; Bos taurus [Wysocka 2008]
- N-acetyl-L-Phe-Ala-Thr-Phe-(p-COOH)-5-amido-2-nitrobenzoic acid + H2O -> N-acetyl-L-Phe-Ala-Thr-Phe-(p-COOH) + 5-amino-2-nitrobenzoic acid; Bos taurus [Wysocka 2008]
- N-acetyl-L-Phe-Ala-Thr-Phe-(p-COOMe)-5-amido-2-nitrobenzoic acid + H2O -> N-acetyl-L-Phe-Ala-Thr-Phe-(p-COOMe) + 5-amino-2-nitrobenzoic acid; Bos taurus [Wysocka 2008]
- N-acetyl-L-Phe-Ala-Thr-Phe-(p-guanidine)-5-amido-2-nitrobenzoic acid + H2O -> N-acetyl-L-Phe-Ala-Thr-Phe-(p-guanidine) + 5-amino-2-nitrobenzoic acid; Bos taurus [Wysocka 2008]
- N-acetyl-L-Phe-Ala-Thr-Phe-(p-NH2)-5-amido-2-nitrobenzoic acid + H2O -> N-acetyl-L-Phe-Ala-Thr-Phe-(p-NH2) + 5-amino-2-nitrobenzoic acid; Bos taurus [Wysocka 2008]
- N-acetyl-L-Phe-Ala-Thr-Phe-(p-NO2)-5-amido-2-nitrobenzoic acid + H2O -> N-acetyl-L-Phe-Ala-Thr-Phe-(p-NO2) + 5-amino-2-nitrobenzoic acid; Bos taurus [Wysocka 2008]
- N-acetyl-L-Phe-Ala-Thr-Phe-5-amido-2-nitrobenzoic acid + H2O -> N-acetyl-L-Phe-Ala-Thr-Phe + 5-amino-2-nitrobenzoic acid; Bos taurus [Wysocka 2008]
- N-acetyl-L-Phe-Ala-Thr-Tyr-5-amido-2-nitrobenzoic acid + H2O -> N-acetyl-L-Phe-Ala-Thr-Tyr + 5-amino-2-nitrobenzoic acid; Bos taurus [Wysocka 2008]
- N-acetyl-L-phenylalanine ethyl ester + glycinamide -> N-Ac-Phe-Gly-NH2 + ethanol; Bos taurus [Ju 2009]
- N-acetyl-L-phenylalanine ethyl ester + H2O -> N-acetyl-L-phenylalanine + ethanol; Bos taurus, Camelus dromedarius [Al-Ajlan 2000]
- N-acetyl-L-tryptophan ethyl ester + H2O -> N-acetyl-L-tryptophan + ethanol; Bos taurus, Camelus dromedarius [Al-Ajlan 2000]
- N-acetyl-L-Tyr ethyl ester + H2O -> N-acetyl-L-tyrosine + ethanol; Bos taurus [Simon 2001]
- N-acetyl-L-Tyr-ethyl ester + H2O -> N-acetyl-L-Tyr + ethanol; Bos taurus [Belyaeva 2002]
- N-acetyl-L-Tyr-p-nitroanilide + H2O -> N-acetyl-L-Tyr + p-nitroaniline; Bos taurus [Belyaeva 2002]
- N-acetyl-L-tyrosine ethyl ester + H2O -> N-acetyl-L-tyrosine + ethanol; Bos taurus, Camelus dromedarius [Simon 2002, Simon 2004, Al-Ajlan 2000, Banerjee 2008b]
- N-alpha-acetyl-L-tyrosine ethyl ester + H2O -> N-alpha-acetyl-L-tyrosine + ethanol; Bos taurus [Fernandez 2002]
- N-alpha-benzoyl-DL-arginine-p-nitroanilide + H2O -> ? + p-nitroaniline (BApNA); Bos taurus, Struthio camelus [Zelazko 2008]
- N-alpha-benzoyl-L-tyrosine ethyl ester + H2O -> ?; Bos taurus [Cheung 2009]
- N-alpha-benzoyl-L-tyrosyl ethyl ester + H2O -> ?; Bos taurus [Ye 2009]
- N-benzoyl-L-arginine ethyl ester + H2O -> N-benzoyl-L-arginine + ethanol (0.5 mM in 50 mM phosphate buffer, pH 7.6); Bos taurus [Tardioli 2005]
- N-benzoyl-L-Tyr ethyl ester + H2O -> N-benzoyl-L-Tyr + ethanol; Bos taurus, Gadus morhua, Camelus bactrianus [Rick 1974, Asgeirsson 1991, Al-Ajlan 1997, Roy 2009]
- N-benzoyl-L-Tyr ethyl ester + H2O -> N-benzoyl-L-Tyr + ethanol (alpha-chymotrypsin immobilized to mesoporous silica); Bos taurus [Fadnavis 2003]
- N-benzoyl-L-Tyr p-nitroanilide + H2O -> N-benzoyl-L-tyrosine + 4-nitroaniline; Diatraea saccharalis [Lopes 2009a]
- N-benzoyl-L-Tyr-p-nitroanilide + H2O -> N-benzoyl-L-tyrosine + 4-nitroaniline; Bos taurus, Tenebrio molitor, Periplaneta americana [Lopes 2009a]
- N-benzoyl-L-Tyr-p-nitroanilide + H2O -> N-benzoyl-tyrosine + 4-nitroaniline; Spodoptera frugiperda [Lopes 2009a]
- N-benzoyl-L-tyrosine 4-nitroanilide + H2O -> N-benzoyl-L-tyrosine + 4-nitroaniline; Bos taurus [Moyano 2013]
- N-benzoyl-L-tyrosine ethyl ester + H2O -> ?; Homo sapiens [Linington 2008]
- N-benzoyl-L-tyrosine ethyl ester + H2O -> benzoyl-L-tyrosine + ethanol; Bos taurus [Bahamondes 2017]
- N-benzoyl-L-tyrosine ethyl ester + H2O -> N-benzoyl-L-tyrosine + ethanol; Sus scrofa, Bos taurus, Camelus dromedarius, Sardinops sagax, Branchiostoma japonicum [Poerio 2003, Sato 2000, Roussel 2001, Al-Ajlan 2000, Singh 2005, Thompson 2006, Castillo-Yanez 2006, Rezaei-Ghaleh 2007, Tubio 2007, Hong 2007, Li 2022]
- N-benzoyl-L-tyrosine ethyl ester + methanol -> N-benzoyl-L-tyrosine methyl ester + ethanol (transesteriferication); Bos taurus [Sato 2000]
- N-benzoyl-L-tyrosine methyl ester + ethanol -> N-benzoyl-L-tyrosine ethyl ester + methanol (transesteriferication); Bos taurus [Sato 2000]
- N-benzoyl-L-tyrosine methyl ester + H2O -> N-benzoyl-L-tyrosine + methanol; Bos taurus [Sato 2000]
- N-benzoyl-L-tyrosine p-nitroanilide + H2O -> N-benzoyl-L-tyrosine + p-nitroaniline; Bos taurus [Kotorman 2003]
- N-benzoyl-L-tyrosine-4-nitroanilide + H2O -> N-benzoyl-L-tyrosine + 4-nitroaniline; Bos taurus [Valiullina 2014]

References:
[Blow 1976] Blow, D.M. Structure and mechanism of chymotrypsin (1976), Acc. Chem. Res., 9, 145-152.
[Rick 1974] Rick, W. Chymotrypsin (1974), Methods Enzym. Anal. , 3rd Ed. (Bergmeyer, H. U. , ed. ), 1, 1045-1051.
[Ryan 1965b] Ryan, C.A.; Clary, J.J.; Tomimatsu, Y. Chicken chymotrypsin and turkey trypsin. Part II: Physical and enzymatic properties (1965), Arch. Biochem. Biophys., 110, 175-183.
[Asgeirsson 1991] Asgeirsson, B.; Bjarnason, J.B. Structural and kinetic properties of chymotrypsin from atlantic cod (Gadus morhua). Comparison with bovine chymotrypsin (1991), Comp. Biochem. Physiol. B, 99B, 327-335.
[Casu 1994] Casu, R.E.; Pearson, R.D.; Jarmey, J.M.; Cadogan, L.C.; Riding, G.A.; Tellam, R.L. Excretory/secretory chymotrypsin from Lucilia cuprina: purification, enzymatic specificity and amino acid sequence deduced from mRNA (1994), Insect Mol. Biol., 3, 201-211.
[Al-Ajlan 1997] Al-Ajlan, A.; Bailey, G.S. Purification and partial characterization of camel anionic chymotrypsin (1997), Arch. Biochem. Biophys., 348, 363-368.
[Peterson 1995] Peterson, A.M.; Fernando, G.J.P.; Wells, M.A. Purification, characterization and cDNA sequence of an alkaline chymotrypsin from the midgut of Manduca sexta (1995), Insect Biochem. Mol. Biol., 25, 765-774.
[Simon 2001] Simon, L.M.; Kotorman, M.; Garab, G.; Laczko, I. Structure and activity of alpha-chymotrypsin and trypsin in aqueous organic media (2001), Biochem. Biophys. Res. Commun., 280, 1367-1371.
[Ye 2001] Ye, X.Y.; Ng, T.B.; Rao, P.F. A Bowman-Birk-type trypsin-chymotrypsin inhibitor from broad beans (2001), Biochem. Biophys. Res. Commun., 289, 91-96.
[Simon 2002] Simon, L.M.; Kotorman, M.; Garab, G.; Laczko, I. Effects of polyhydroxy compounds on the structure and activity of alpha-chymotrypsin (2002), Biochem. Biophys. Res. Commun., 293, 416-420.
[Kotorman 2003] Kotorman, M.; Laczko, I.; Szabo, A.; Simon, L.M. Effects of Ca2+ on catalytic activity and conformation of trypsin and alpha-chymotrypsin in aqueous ethanol (2003), Biochem. Biophys. Res. Commun., 304, 18-21.
[Simon 2004] Simon, L.M.; Kotorman, M.; Szabo, A.; Garab, G.; Laczko, I. Effects of polyethylene glycol on stability of alpha-chymotrypsin in aqueous ethanol solvent (2004), Biochem. Biophys. Res. Commun., 317, 610-613.
[Belyaeva 2002] Belyaeva, E.A.; Gra, D.V.; Eremeev, N.L. On the mechanism of interaction of organic solvents with the active site of alpha-chymotrypsin (2002), Biochemistry (Moscow), 67, 1032-1036.
[Thompson 2003] Thompson, V.F.; Lawson, K.R.; Barlow, J.; Goll, D.E. Digestion of mu- and m-calpain by trypsin and chymotrypsin (2003), Biochim. Biophys. Acta, 1648, 140-153.
[Poerio 2003] Poerio, E.; Di Gennaro, S.; Di Maro, A.; Farisei, F.; Ferranti, P.; Parente, A. Primary structure and reactive site of a novel wheat proteinase inhibitor of subtilisin and chymotrypsin (2003), Biol. Chem., 384, 295-304.
[Smoum 2003] Smoum, R.; Rubinstein, A.; Srebnik, M. A study of the effect on nucleophilic hydrolytic activity of pancreatic elastase, trypsin, chymotrypsin, and leucine aminopeptidase by boronic acids in the presence of arabinogalactan: a subsequent study on the hydrolytic activity of chymotrypsin by boronic acids in the presence of mono-, di-, and trisaccharides (2003), Bioorg. Chem., 31, 464-474.
[Sato 2000] Sato, M.; Sasaki, T.; Kobayashi, M.; Kise, H. Time-dependent structure and activity changes of alpha-chymotrypsin in water/alcohol mixed solvents (2000), Biosci. Biotechnol. Biochem., 64, 2552-2558.
[Fernandez 2002] Fernandez, M.; Villalonga Mde, L.; Fragoso, A.; Cao, R.; Villalonga, R. Stabilization of alpha-chymotrypsin by modification with beta-cyclodextrin derivatives (2002), Biotechnol. Appl. Biochem., 36, 235-239.
[Fadnavis 2003] Fadnavis, N.W.; Bhaskar, V.; Kantam, M.L.; Choudary, B.M. Highly efficient "tight fit" immobilization of alpha-chymotrypsin in mesoporous MCM-41: a novel approach using precursor immobilization and activation (2003), Biotechnol. Prog., 19, 346-351.
[Gunther 2000] Gunther, R.; Thust, S.; Hofmann, H.J.; Bordusa, F. Trypsin-specific acyl-4-guanidinophenyl esters for alpha-chymotrypsin-catalysed reactions computational predictions, hydrolyses, and peptide bond formation (2000), Eur. J. Biochem., 267, 3496-3501.
[Yakoby 2004] Yakoby, N.; Raskin, I. A simple method to determine trypsin and chymotrypsin inhibitory activity (2004), J. Biochem. Biophys. Methods, 59, 241-251.
[Roussel 2001] Roussel, A.; Mathieu, M.; Dobbs, A.; Luu, B.; Cambillau, C.; Kellenberger, C. Complexation of two proteic insect inhibitors to the active site of chymotrypsin suggests decoupled roles for binding and selectivity (2001), J. Biol. Chem., 276, 38893-38898.
[Kolodziej 2002] Kolodziej, S.J.; Wagenknecht, T.; Strickland, D.K.; Stoops, J.K. The three-dimensional structure of the human alpha 2-macroglobulin dimer reveals its structural organization in the tetrameric native and chymotrypsin alpha 2-macroglobulin complexes (2002), J. Biol. Chem., 277, 28031-28037.
[Botos 2000] Botos, I.; Meyer, E.; Nguyen, M.; Swanson, S.M.; Koomen, J.M.; Russell, D.H.; Meyer, E.F. The structure of an insect chymotrypsin (2000), J. Mol. Biol., 298, 895-901.
[Ghani 2001] Ghani, U.; Ng, K.K.; Atta ur, R.; Choudhary, M.I.; Ullah, N.; James, M.N. Crystal structure of gamma-chymotrypsin in complex with 7-hydroxycoumarin (2001), J. Mol. Biol., 314, 519-525.
[Al-Ajlan 2000] Al-Ajlan, A.; Bailey, G.S. Purification and characterization of cationic chymotrypsin from the pancreas of the Arabian camel (Camelus dromedarius) (2000), Mol. Cell. Biochem., 203, 73-78.
[Fischer 2002] Fischer, N.O.; McIntosh, C.M.; Simard, J.M.; Rotello, V.M. Inhibition of chymotrypsin through surface binding using nanoparticle-based receptors (2002), Proc. Natl. Acad. Sci. USA, 99, 5018-5023.
[Ulitina 2005] Ulitina, N.N.; Khablyuk, V.V.; Proskuryakov, M.T. Purification and properties of serine proteinases from European catfish Silurus glanis L. pancreas (2005), Appl. Biochem. Microbiol., 41, 139-144.
[von Elert 2004] von Elert, E.; Agrawal, M.K.; Gebauer, C.; Jaensch, H.; Bauer, U.; Zitt, A. Protease activity in gut of Daphnia magna: evidence for trypsin and chymotrypsin enzymes (2004), Comp. Biochem. Physiol. B Biochem. Mol. Biol., 137, 287-296.
[Tardioli 2005] Tardioli, P.W.; Sousa, R.J.; Giordano, R.C.; Giordano, R.L. Kinetic model of the hydrolysis of polypeptides catalyzed by alcalase immobilized on 10% glyoxyl-agarose (2005), Enzyme Microb. Technol., 36, 555-564.
[Singh 2005] Singh, N.; Jabeen, T.; Sharma, S.; Roy, I.; Gupta, M.N.; Bilgrami, S.; Somvanshi, R.K.; Dey, S.; Perbandt, M.; Betzel, C.; Srinivasan, A.; Singh, T.P. Detection of native peptides as potent inhibitors of enzymes. Crystal structure of the complex formed between treated bovine alpha-chymotrypsin and an autocatalytically produced fragment, IIe-Val-Asn-Gly-Glu-Glu-Ala-Val-Pro-Gly-Ser-Trp-Pro-Trp, at 2.2 angstroms resolution (2005), FEBS J., 272, 562-572.
[Nemoda 2006] Nemoda, Z.; Sahin-Toth, M. Chymotrypsin C (caldecrin) stimulates autoactivation of human cationic trypsinogen (2006), J. Biol. Chem., 281, 11879-11886.
[Thompson 2006] Thompson, S.; Fawcett, M.C.; Pulman, L.B.; Self, C.H. A simple procedure for the photoregulation of chymotrypsin activity (2006), Photochem. Photobiol. Sci., 5, 326-330.
[Matrai 2004] Matrai, J.; Verheyden, G.; Krueger, P.; Engelborghs, Y. Simulation of the activation of alpha-chymotrypsin: analysis of the pathway and role of the propeptide (2004), Protein Sci., 13, 3139-3150.
[Esteves 2007] Esteves, G.F.; Teles, R.C.; Cavalcante, N.S.; Neves, D.; Ventura, M.M.; Barbosa, J.A.; de Freitas, S.M. Crystallization, data collection and processing of the chymotrypsin-BTCI-trypsin ternary complex (2007), Acta Crystallogr. Sect. F, 63, 1087-1090.
[Walters 2008] Walters, F.S.; Stacy, C.M.; Lee, M.K.; Palekar, N.; Chen, J.S. An engineered chymotrypsin/cathepsin G site in domain I renders Bacillus thuringiensis Cry3A active against Western corn rootworm larvae (2008), Appl. Environ. Microbiol., 74, 367-374.
[Moulin 2007] Moulin, A.; Bell, J.H.; Pratt, R.F.; Ringe, D. Inhibition of chymotrypsin by a complex of ortho-vanadate and benzohydroxamic acid: structure of the inert complex and its mechanistic interpretation (2007), Biochemistry, 46, 5982-5990.
[You 2006] You, C.; Arvizo, R.R.; Rotello, V.M. Regulation of alpha-chymotrypsin activity on the surface of substrate-functionalized gold nanoparticles (2006), Chem. Commun. (Camb. ), 2006, 2905-2907.
[Castillo-Yanez 2006] Castillo-Yanez, F.J.; Pacheco-Aguilar, R.; Garcia-Carreno, F.L.; de los Angeles Navarrete-Del Toro, M.; Lopez, M.F. Purification and biochemical characterization of chymotrypsin from the viscera of Monterey sardine (Sardinops sagax caeruleus) (2006), Food Chem., 99, 252-259.
[Rezaei-Ghaleh 2007] Rezaei-Ghaleh, N.; Ebrahim-Habibi, A.; Moosavi-Movahedi, A.A.; Nemat-Gorgani, M. Effect of polyamines on the structure, thermal stability and 2,2,2-trifluoroethanol-induced aggregation of alpha-chymotrypsin (2007), Int. J. Biol. Macromol., 41, 597-604.
[Chicon 2006] Chicon, R.; Lopez-Fandino, R.; Quiros, A.; Belloque, J. Changes in chymotrypsin hydrolysis of beta-lactoglobulin A induced by high hydrostatic pressure (2006), J. Agric. Food Chem., 54, 2333-2341.
[Miao 2008] Miao, Q.; Sun, Y.; Wei, T.; Zhao, X.; Zhao, K.; Yan, L.; Zhang, X.; Shu, H.; Yang, F. Chymotrypsin B cached in rat liver lysosomes and involved in apoptotic regulation through a mitochondrial pathway (2008), J. Biol. Chem., 283, 8218-8228.
[Tubio 2007] Tubio, G.; Nerli, B.; Pico, G. Partitioning features of bovine trypsin and alpha-chymotrypsin in polyethyleneglycol-sodium citrate aqueous two-phase systems (2007), J. Chromatogr. B, 852, 244-249.
[Hong 2007] Hong, J.; Xu, D.; Gong, P.; Sun, H.; Dong, L.; Yao, S. Covalent binding of alpha-chymotrypsin on the magnetic nanogels covered by amino groups (2007), J. Mol. Catal. B, 45, 84-90.
[Okamura 2007] Okamura, M.; Yokoyama, N.; Takabatake, N.; Okubo, K.; Ikehara, Y.; Igarashi, I. Modification of host erythrocyte membranes by trypsin and chymotrypsin treatments and effects on the in vitro growth of bovine and equine Babesia parasites (2007), J. Parasitol., 93, 208-211.
[Banerjee 2008a] Banerjee, D.; Srivastava, S.K.; Pal, S.K. Spectroscopic studies on ligand-enzyme interactions: complexation of alpha-chymotrypsin with 4,6-diamidino-2-phenylindole (DAPI) (2008), J. Phys. Chem. B, 112, 1828-1833.
[Wysocka 2008] Wysocka, M.; Lesner, A.; Legowska, A.; Ja?kiewicz, A.; Miecznikowska, H.; Rolka, K. Designing of substrates and inhibitors of bovine alpha-chymotrypsin with synthetic phenylalanine analogues in position P(1) (2008), Protein Pept. Lett., 15, 260-264.
[Lopes 2009a] Lopes, A.R.; Sato, P.M.; Terra, W.R. Insect chymotrypsins: chloromethyl ketone inactivation and substrate specificity relative to possible coevolutional adaptation of insects and plants (2009), Arch. Insect Biochem. Physiol., 70, 188-203.
[Rezaei-Ghaleh 2009] Rezaei-Ghaleh, N.; Zweckstetter, M.; Morshedi, D.; Ebrahim-Habibi, A.; Nemat-Gorgani, M. Amyloidogenic potential of alpha-chymotrypsin in different conformational states (2009), Biopolymers, 91, 28-36.
[Zelazko 2008] Zelazko, M.; Chrzanowska, J.; Polanowski, A. Pancreatic proteolytic enzymes of ostrich purified on immobilized protein inhibitors. Characterization of a new form of chymotrypsin (Chtr1) (2008), Comp. Biochem. Physiol. B, 151, 102-109.
[Ju 2009] Ju, H.Y.; Too, J.R.; Chang, C.; Shieh, C.J. Optimal alpha-chymotrypsin-catalyzed synthesis of N-Ac-Phe-Gly-NH(2) (2009), J. Agric. Food Chem., 57, 403-408.
[Linington 2008] Linington, R.G.; Edwards, D.J.; Shuman, C.F.; McPhail, K.L.; Matainaho, T.; Gerwick, W.H. Symplocamide A, a potent cytotoxin and chymotrypsin inhibitor from the marine Cyanobacterium Symploca sp (2008), J. Nat. Prod., 71, 22-27.
[Venkatesu 2009] Venkatesu, P.; Lee, M.J.; Lin, H.M. Osmolyte Counteracts Urea-Induced Denaturation of alpha-Chymotrypsin (2009), J. Phys. Chem. B, 113, 5327-5338.
[Banerjee 2008b] Banerjee, D.; Pal, S.K. Conformational dynamics at the active site of alpha-chymotrypsin and enzymatic activity (2008), Langmuir, 24, 8163-8168.
[Ye 2009] Ye, X.; Bun Ng, T. A trypsin-chymotrypsin inhibitor with antiproliferative activity from small glossy black soybeans (2009), Planta Med., 75, 550-556.
[Cheung 2009] Cheung, A.H.; Wong, J.H.; Ng, T.B. Trypsin-chymotrypsin inhibitors from Vigna mungo seeds (2009), Protein Pept. Lett., 16, 277-284.
[Yang 2008] Yang, Q.; Sun, L.; Zhang, D.; Qian, J.; Sun, Y.; Ma, L.; Sun, J.; Hu, X.; Tan, W.; Wang, W.; Zhu, C. Partial characterization of deltamethrin metabolism catalyzed by chymotrypsin (2008), Toxicol. In Vitro, 22, 1528-1533.
[Bruni 2009] Bruni, N.; Di Maro, A.; Costantini, S.; Chambery, A.; Facchiano, A.M.; Ficca, A.G.; Parente, A.; Poerio, E. Redesigning the reactive site loop of the wheat subtilisin/chymotrypsin inhibitor (WSCI) by site-directed mutagenesis. A protein-protein interaction study by affinity chromatography and molecular modeling (2009), Biochimie, 91, 1112-1122.
[Dutta 2009] Dutta, S.; Basak, A.; Dasgupta, S. Design and synthesis of enediyne-peptide conjugates and their inhibiting activity against chymotrypsin (2009), Bioorg. Med. Chem., 17, 3900-3908.
[Roy 2009] Roy, S.; Dutta, S.K. Genomic and cDNA cloning, expression, purification, and characterization of chymotrypsin-trypsin inhibitor from winged bean seeds (2009), Biosci. Biotechnol. Biochem., 73, 2671-2676.
[Castillo-Yanez 2009] Castillo-Yanez, F.; Pacheco-Aguilar, R.; Lugo-Sanchez, M.; Garcia-Sanchez, G.; Quintero-Reyes, I. Biochemical characterization of an isoform of chymotrypsin from the viscera of Monterey sardine (Sardinops sagax caerulea), and comparison with bovine chymotrypsin (2009), Food Chem., 112, 634-639.
[Yang 2009] Yang, F.; Su, W.; Lu, B.; Wu, T.; Sun, L.; Hara, K.; Cao, M. Purification and characterization of chymotrypsins from the hepatopancreas of crucian carp (Carassius auratus) (2009), Food Chem., 116, 860-866.
[Bayindir 2010] Bayindir, Z.S.; Yuksel, N. Characterization of niosomes prepared with various nonionic surfactants for paclitaxel oral delivery (2010), J. Pharm. Sci., 99, 2049-2060.
[Raju 2009] Raju, S.; Jayalakshmi, S.K.; Sreeramulu, K. Differential elicitation of proteases and protease inhibitors in two different genotypes of chickpea (Cicer arietinum) by salicylic acid and spermine (2009), J. Plant Physiol., 166, 1015-1022.
[Lopes 2009b] Lopes, J.L.; Valadares, N.F.; Moraes, D.I.; Rosa, J.C.; Araujo, H.S.; Beltramini, L.M. Physico-chemical and antifungal properties of protease inhibitors from Acacia plumosa (2009), Phytochemistry, 70, 871-879.
[Lazar 2011] Lazar, L.M.; Fisher, S.Z.; Moulin, A.G.; Kovalevsky, A.; Novak, W.R.; Langan, P.; Petsko, G.A.; Ringe, D. Time-of-flight neutron diffraction study of bovine gamma-chymotrypsin at the Protein Crystallography Station (2011), Acta Crystallogr. Sect. F, 67, 587-590.
[Cummings 2014] Cummings, C.; Murata, H.; Koepsel, R.; Russell, A.J. Dramatically increased pH and temperature stability of chymotrypsin using dual block polymer-based protein engineering (2014), Biomacromolecules, 15, 763-771.
[Verma 2015] Verma, S.; Ghosh, K.; Verma, R.; Xiang, W.; Li, N.; Zhao, X. Surface, conformational and catalytic activity approach of alpha-chymotrypsin and trypsin in micellar media (2015), Colloids Surf. A Physicochem. Eng. Asp., 470, 188-193.
[Cunha 2014] Cunha, E.; Passos, M.L.; Pinto, P.C.; Saraiva, M.L. Improved activity of alpha-chymotrypsin in mixed micelles of cetyltrimethylammonium bromide (CTAB) and ionic liquids: a kinetic study resorting to sequential injection analysis (2014), Colloids Surf. B Biointerfaces, 118, 172-178.
[Balti 2012] Balti, R.; Bougherra, F.; Bougatef, A.; Hayet, B.; Nedjar-Arroume, N.; Dhulster, P.; Guillochon, D.; Nasri, M. Chymotrypsin from the hepatopancreas of cuttlefish (Sepia officinalis) with high activity in the hydrolysis of long chain peptide substrates: Purification and biochemical characterisation (2012), Food Chem., 130, 475-484.
[Navarrete-del-Toro 2015] Navarrete-del-Toro, M.A.; Garcia-Carreno, F.L.; Hernandez-Cortes, P.; Molnar, T.; Graf, L. Biochemical characterisation of chymotrypsin from the midgut gland of yellowleg shrimp, Penaeus californiensis (2015), Food Chem., 173, 147-155.
[Tamaki 2012] Tamaki, F.K.; Padilha, M.H.; Pimentel, A.C.; Ribeiro, A.F.; Terra, W.R. Properties and secretory mechanism of Musca domestica digestive chymotrypsin and its relation with Drosophila melanogaster homologs (2012), Insect Biochem. Mol. Biol., 42, 482-490.
[Verma 2013] Verma, S.; Ghosh, K. Activity, stability and kinetic parameters for alpha-chymotrypsin catalysed reactions in AOT/isooctane reverse micelles with nonionic and zwitterionic mixed surfactants (2013), J. Chem. Sci., 125, 875-882.
[Paulus 2014] Paulus, A.; Morhardt, C.; Lehle, N.; Franzreb, M. Recovery of chymotrypsin using magnetic particles and aqueous micellar two-phase systems: Influence of non-ionic surfactants on enzyme activity (2014), J. Mol. Catal. B, 110, 165-170.
[Valiullina 2014] Valiullina, Y.; Ermakova, E.; Faizullin, D.; Mirgorodskaya, A.; Zuev, Y. Structure and properties of complexes of α-chymotrypsin with hydroxyl-containing gemini dicationic surfactants with a spacer moiety of varying length (2014), J. Struct. Chem., 55, 1556-1564.
[Verma 2011] Verma, S.; Ghosh, K. Effect of cationic surfactants on the enzymatic activity of alpha-chymotrypsin (2011), Kinet. Catal., 52, 6-10.
[Moyano 2013] Moyano, F.; Setien, E.; Silber, J.J.; Correa, N.M. Enzymatic hydrolysis of N-benzoyl-L-tyrosine p-nitroanilide by ?-chymotrypsin in DMSO-water/AOT/n-heptane reverse micelles. A unique interfacial effect on the enzymatic activity (2013), Langmuir, 29, 8245-8254.
[Perveen 2014] Perveen, S.; Mustafa, S.; Latif, M.; Iqbal, L.; Usmani, T.; Khan, K.; Voelter, W. Unsymmetrical 1,3-disubstituted urea derivatives as alpha-chymotrypsin inhibitors (2014), Med. Chem. Res., 23, 3585-3592.
[Rather 2012] Rather, G.M.; Mukherjee, J.; Halling, P.J.; Gupta, M.N. Activation of alpha chymotrypsin by three phase partitioning is accompanied by aggregation (2012), PLoS ONE, 7, e49241.
[Chen 2014] Chen, Q.; Zhang, J.; Zhao, K.; Li, W.; Miao, Q.; Sun, Y.; Zhao, X.; Wei, T.; Yang, F. Lysosomal chymotrypsin induces mitochondrial fission in apoptotic cells by proteolytic activation of calcineurin (2014), Protein Cell, 5, 643-647.
[Hicks 1998] Hicks, P.; Rinker, K.; Baker, J.; Kelly, R. Homomultimeric protease in the hyperthermophilic bacterium Thermotoga maritima has structural and amino acid sequence homology to bacteriocins in mesophilic bacteria (1998), FEBS Lett., 440, 393-398 .
[Plyushchenko 2018] Plyushchenko, A.; Borovikova, L.; Pisarev, O. Proteolytic activity of chymotrypsin immobilized on selenium nanoparticles (2018), Appl. Biochem. Microbiol., 54, 375-378 .
[Marasini 2017] Marasini, B.P.; Rahim, F.; Perveen, S.; Karim, A.; Mohammed Khan, K.; Atta-Ur-Rahman, K.; Choudhary, M.I. Synthesis, structure-activity relationships studies of benzoxazinone derivatives as alpha-chymotrypsin inhibitors (2017), Bioorg. Chem., 70, 210-221 .
[Schuabb 2016] Schuabb, V.; Winter, R.; Czeslik, C. Improved activity of alpha-chymotrypsin on silica particles - A high-pressure stopped-flow study (2016), Biophys. Chem., 218, 1-6 .
[Yoshimoto 2016] Yoshimoto, M.; Yamada, J.; Baba, M.; Walde, P. Enhanced heat stability of alpha-chymotrypsin through single-enzyme confinement in Attoliter liposomes (2016), ChemBioChem, 17, 1221-1224 .
[Marquez-Rios 2016] Marquez-Rios, E.; Cota-Arriola, O.; Villalba-Villalba, A.G.; Ezquerra-Brauer, J.M.; Ocano-Higuera, V.M.; Lopez-Corona, B.E.; Torres-Arreola, W. Chymotrypsin isolation from jumbo squid (Dosidicus gigas) hepatopancreas Partial characterization and effect on muscle collagen (2016), Food Sci. Biotechnol., 25, 1011-1016 .
[Vorobev 2016] Vorobev, M.; Kochetkov, K. Determination of kinetic parameters for casein hydrolysis by chymotrypsin using two ranges of substrate concentration (2016), Int. Dairy J., 61, 76-84 .
[Asgharzadeh 2019] Asgharzadeh, S.; Shareghi, B.; Farhadian, S. Experimental and theoretical investigations on the interaction of L-methionine molecules with alpha-chymotrypsin in the aqueous solution using various methods (2019), Int. J. Biol. Macromol., 131, 548-556 .
[Wang 2019] Wang, J.; Zheng, X.; Wang, W.; Guo, H.; Liu, R.; Zong, W. A study on the interaction between cadmium and alpha-chymotrypsin and the underlying mechanisms (2019), J. Biochem. Mol. Toxicol., 33, e22248 .
[Farhadian 2017] Farhadian, S.; Shareghi, B.; Saboury, A.A. Exploring the thermal stability and activity of alpha-chymotrypsin in the presence of spermine (2017), J. Biomol. Struct. Dyn., 35, 435-448 .
[Patra 2017] Patra, A.; Samanta, N.; Das, D.K.; Mitra, R.K. Enhanced catalytic activity of alpha-chymotrypsin in cationic surfactant solutions the component specificity revisited (2017), J. Phys. Chem. B, 121, 1457-1465 .
[Bibo-Verdugo 2015] Bibo-Verdugo, B.; Rojo-Arreola, L.; Navarrete-del-Toro, M.A.; Garcia-Carreno, F. A chymotrypsin from the digestive tract of California Spiny Lobster, Panulirus interruptus purification and biochemical characterization (2015), Mar. Biotechnol., 17, 416-427 .
[Mazur-Marzec 2018] Mazur-Marzec, H.; Fidor, A.; Ceglowska, M.; Wieczerzak, E.; Kropidlowska, M.; Goua, M.; Macaskill, J.; Edwards, C. Cyanopeptolins with trypsin and chymotrypsin inhibitory activity from the cyanobacterium Nostoc edaphicum CCNP1411 (2018), Mar. Drugs, 16, E220 .
[Komissarov 2017] Komissarov, I.; Kuchierskaya, A.; Sirotkin, V. Residual activity of alpha-chymotrypsin in water-1,2-propanediol mixtures (2017), Organic Solvents: Properties Applications and Health Effects, 1, 73-91 .
[Bahamondes 2017] Bahamondes, C.; Alvaro, G.; Wilson, L.; Illanes, A. Effect of enzyme load and catalyst particle size on the diffusional restrictions in reactions of synthesis and hydrolysis catalyzed by alpha-chymotrypsin immobilized into glyoxal-agarose (2017), Process Biochem., 53, 172-179 .
[De Matteis 2016] De Matteis, L.; Di Renzo, F.; Germani, R.; Goracci, L.; Spreti, N.; Tiecco, M. alpha-Chymotrypsin superactivity in quaternary ammonium salt solution Kinetic and computational studies (2016), RSC Adv., 6, 46202-46211 .
[Li 2022] Li, H.; Gao, Z.; Zhang, S. Localization of trypsin, chymotrypsin and elastase in the digestive tract of amphioxus Branchiostoma japonicum with implications to the origin of vertebrate pancreas (2022), Tissue Cell, 79, 101943.